Relations of Homo sapiens 2-phosphonato-D-glycerate(3-) in HumanCyc, through Pathway Commons
Pathway Commons derived these pairs by rule from the database's reactions. Any PMIDs belong to those reactions, and may not test the pair.

2-phosphonato-D-glycerate(3-) is used to produce 2,3-bisphosphonato-D-glycerate(5-).